IRF3 (interferon regulatory factor 3)
Signalling relations curated in SPIKE. Organism: Homo sapiens.

- Member of: IFN regulatory factors (family)
- Upstream: Glutathione inhibits (-) IRF3 by s-glutathionylation [Prinarakis 2008, PMID 18309294]
- Upstream: GLRX activates (+) IRF3 by deglutathionylation [Prinarakis 2008, PMID 18309294]
- Upstream: TBK1 activates (+) IRF3 by phosphorylation [Civas 2006, PMID 16380379]
- Upstream: IKBKE activates (+) IRF3. Extracted automatically from Kegg XML filespath:hsa04620 [Civas 2006, PMID 16380379]
- Downstream: IRF3 activates (+) IFNB1 by transcription regulation [Kawai 2006, PMID 16410796]
- Downstream: IRF3 activates (+) IFIT1 by transcription regulation [Doyle 2002, PMID 12354379]
- Downstream: IRF3 activates (+) ISG15 by transcription regulation [Doyle 2002, PMID 12354379]
- Downstream: IRF3 activates (+) CCL5 by transcription regulation [Grandvaux 2002, PMID 11991981]
- Downstream: IRF3 activates (+) IFN-A by transcription regulation [Zhai 2008, PMID 18851954]
- Downstream: IRF3 regulates (effect not stated) CD80 by indirect. Extracted automatically from Kegg XML filespath:hsa04620
- Downstream: IRF3 regulates (effect not stated) CD86 by indirect. Extracted automatically from Kegg XML filespath:hsa04620
- Downstream: IRF3 regulates (effect not stated) IFNB1 by indirect. Extracted automatically from Kegg XML filespath:hsa04620
- Downstream: IRF3 activates (+) CXCL10 by transcription regulation. Extracted automatically from Kegg XML filespath:hsa04620 [Doyle 2002, PMID 12354379]
- Downstream: IRF3 regulates (effect not stated) CXCL9 by indirect. Extracted automatically from Kegg XML filespath:hsa04620
- Downstream: IRF3 regulates (effect not stated) CD40LG by indirect. Extracted automatically from Kegg XML filespath:hsa04620
- Downstream: IRF3 regulates (effect not stated) CXCL11 by indirect. Extracted automatically from Kegg XML filespath:hsa04620
- Interacts with: SERPINB2 (IP) [PMID 16189514]; PRDX1 (IP) [PMID 16189514]; PIAS4 [PMID 15251447]; GSS (IP) [PMID 18309294]; NUP62 [PMID 17599067]; GRIP1 (Y2H) [PMID 16362036]; TBK1 [PMID 17599067]; CREBBP (IP) [PMID 18309294]; IRF5 (IP) [PMID 16189514]